Data on one enzyme class from the literature (BRENDA)
Reaction: ADP + alpha-D-aldose 1-phosphate = phosphate + ADP-aldose

Natural substrates and products:
- ADP + alpha-D-aldose 1-phosphate -> phosphate + ADP-aldose; Triticum aestivum [Dankert 1964]

Substrates and products:
- arsenate can partially substitute for phosphate, UDP-D-glucose, UDP-D-xylose, UDP-N-acetylglucosamine, GDP-D-mannose, dTDP-D-glucose, NAD+, NADP+ are no substrates; Triticum aestivum [Dankert 1964]
- ADP-alpha-D-glucose + phosphate => ADP + alpha-D-glucose 1-phosphate; Triticum aestivum [Dankert 1964]
- ADP-beta-D-glucose + phosphate => ? (10% of activity compared to ADP-alpha-D-glucose); Triticum aestivum [Dankert 1964]
- ADP-maltose + phosphate => ADP + maltose 1-phosphate (2% of activity compared to ADPalpha-D-glucose); Triticum aestivum [Dankert 1964]
- ADP-xylose + phosphate => ADP + xylose 1-phosphate (115% of activity compared to ADP-alpha-D-glucose); Triticum aestivum [Dankert 1964]
- dADP-alpha-D-glucose + phosphate => dADP + alpha-D-glucose 1-phosphate (72% of activity compared to ADP-alpha-D-glucose); Triticum aestivum [Dankert 1964]

Source tissue:
- germ; Triticum aestivum [Dankert 1964]

pH optimum:
- 8.5; Triticum aestivum [Dankert 1964]

pH range:
- 7-10 (70% of maximal activity at pH 7.0, 50% of maximal activity at pH 10.0); Triticum aestivum [Dankert 1964]

Temperature optimum:
- 37 °C (assay at); Triticum aestivum [Dankert 1964]

Storage:
- -15°C, several weeks, stable; Triticum aestivum [Dankert 1964]

Purification:
- partial; Triticum aestivum [Dankert 1964]

Enzyme: EC 2.7.7.36: aldose-1-phosphate adenylyltransferase.
Class: Transferases > Transferring phosphorus-containing groups > Nucleotidyltransferases
Synonyms: adenosine diphosphate glucose:orthophosphate adenylyltransferase, adenosine diphosphosugar phosphorylase, adenylyltransferase, sugar 1-phosphate, ADP sugar phosphorylase, ADP-aldose phosphorylase, sugar-1-phosphate adenylyltransferase
Protein:
- Triticum aestivum [Dankert 1964]

References:
[Dankert 1964] Dankert, M.; Goncalves, I.R.J.; Recondo, E. Adenosine diphosphate glucose:orthophosphate adenylyltransferase in wheat germ (1964), Biochim. Biophys. Acta, 81, 78-85.